# COMM domain containing 9
KEGG ortholog K22565
Symbol: COMMD9

## Genes in model organisms
* Homo sapiens (human): COMMD9
* Mus musculus (house mouse): Commd9
* Rattus norvegicus (rat): Commd9
* Oryza sativa japonica (Japanese rice): 4346126
